Organism: Methylobacterium sp. (strain 4-46)

Sub-pathway: chorismate from D-erythrose 4-phosphate and phosphoenolpyruvate
Step 6 of 7: 3-phosphoshikimate 1-carboxyvinyltransferase, gene aroA (M446_6549), UniProt B0UC54, EC 2.5.1.19
  3-phosphoshikimate + phosphoenolpyruvate => 5-O-(1-carboxyvinyl)-3-phosphoshikimate + phosphate [RHEA:21256]
  Location: Cytoplasm
  Evidence for the pathway: by sequence model
Step 7 of 7: Chorismate synthase, gene aroC (M446_0392), UniProt B0UJB1, EC 4.2.3.5
  5-O-(1-carboxyvinyl)-3-phosphoshikimate = chorismate + phosphate [RHEA:21020]
  Cofactors: FMNH2
  Evidence for the pathway: by sequence model

Pathway: chorismate biosynthesis (metabolic intermediate biosynthesis) in Methylobacterium sp. (strain 4-46).
